RHEA:11808: 5-hydroxyfuranocoumarin 5-O-methyltransferase

Enzyme classification: EC 2.1.1.69, 5-hydroxyfuranocoumarin 5-O-methyltransferase
Equation: bergaptol + S-adenosyl-L-methionine = bergapten + S-adenosyl-L-homocysteine
Left side:
- bergaptol [bergaptol(1−)]: CHEBI:77728; formula C11H5O4, charge -1; SMILES O=c1ccc2c([O-])c3ccoc3cc2o1
- S-adenosyl-L-methionine [S-adenosyl-L-methionine zwitterion]: CHEBI:59789; formula C15H23N6O5S, charge 1; SMILES C[S+](CC[C@H]([NH3+])C(=O)[O-])C[C@H]1O[C@@H](n2cnc3c(N)ncnc32)[C@H](O)[C@@H]1O
Right side:
- bergapten [5-methoxypsoralen]: CHEBI:18293; formula C12H8O4, charge 0; SMILES COc1c2ccoc2cc2oc(=O)ccc12
- S-adenosyl-L-homocysteine [S-adenosyl-L-homocysteine zwitterion]: CHEBI:57856; formula C14H20N6O5S, charge 0; SMILES Nc1ncnc2c1ncn2[C@@H]1O[C@H](CSCC[C@H]([NH3+])C(=O)[O-])[C@@H](O)[C@H]1O
Reaction SMILES (left to right): O=C1C=CC2=C(/C=C3/OC=C/C3=C/2[O-])O1.C[S+](CC[C@H]([NH3+])C(=O)[O-])C[C@H]1O[C@@H](N2C=NC3=C2N=CN=C3N)[C@H](O)[C@@H]1O>>CO/C1=C2\C=CO\C2=C\C2=C1C=CC(=O)O2.NC1=NC=NC2=C1N=CN2[C@@H]1O[C@H](CSCC[C@H]([NH3+])C(=O)[O-])[C@@H](O)[C@H]1O
Status: approved, chemically balanced.
Gene Ontology function: GO:0030752 5-hydroxyfuranocoumarin 5-O-methyltransferase activity
Cross-references: MetaCyc 2.1.1.69-RXN; KEGG R02882
Comment: Published in: "Elicitor-stimulated furanocoumarin biosynthesis in cultured parsley cells - S-adenosyl-L-methionine-bergaptol and S-adenosyl-L-methionine-xanthotoxol O-methyltransferases." Hauffe, K.D., Hahlbrock, K. and Scheel, D. https://doi.org/10.1515/znc-1986-1-234
Specific form of: a 5-hydroxyfurocoumarin + S-adenosyl-L-methionine = a 5-methoxyfurocoumarin + S-adenosyl-L-homocysteine + H(+) (RHEA:18861)

Enzymes curated in Swiss-Prot (4 proteins, 3 organisms):
- Ammi majus (Bishop's weed): BMT, Bergaptol O-methyltransferase (Q6T1F6; experimental; PMID:15009205)
- Glehnia littoralis (Beach silvertop) (Phellopterus littoralis): BMT, Bergaptol O-methyltransferase (A8J6X1; experimental; PMID:18974989)
- Kitagawia praeruptora (Peucedanum praeruptorum): BMT, Bergaptol O-methyltransferase (A0A166U5H3; physiological direction left-to-right; experimental; PMID:27252733, PMID:30934718, PMID:31666994); COMT-S, Esculetin O-methyltransferase (A0A4P8DY91; physiological direction left-to-right; experimental; PMID:30934718)

Literature: PMID:30934718, PMID:15009205, PMID:27252733
